ATG34 (SGD:S000005443)
Organism: Saccharomyces cerevisiae S288C
Type: Gene Ontology causal activity model

Annotated activities:
- ATG34 acts in protein-containing complex localization (part of macroautophagy; input phagophore assembly site; input Cvt complex) [genetic interaction: PMID 20639194]
- ATG34 acts in protein targeting to vacuole involved in autophagy (input AMS1) [genetic interaction: PMID 20639194]
- ATG34 acts in protein-containing complex assembly [mutant phenotype: PMID 20639194]
- ATG34 acts in protein-containing complex localization (input phagophore assembly site; input Cvt complex) [genetic interaction: PMID 20659891]
- ATG34 has protein-macromolecule adaptor activity [genetic interaction: PMID 20639194]
Other statements:
- ATG34 (located in cytosol) [high throughput direct assay: PMID 26928762]
- ATG34 (part of Cvt complex) [direct assay: PMID 20639194]